Organism: Rattus norvegicus
Source: CORUM
Cell line: liver
Purification: coimmunoprecipitation
Reference: PMID 12070132

Subunits (3):
- Bet1l (Bet1 golgi vesicular membrane trafficking protein-like): BET1-like protein
- Gosr1 (golgi SNAP receptor complex member 1): Golgi SNAP receptor complex member 1
- Stx5 (syntaxin 5): Syntaxin-5

Complex: SNARE complex (Stx5, Gosr1, GS15)
SNARE (N-ethylmaleimide-sensitive factor attachment protein receptor) complexes are responsible for membrane fusion in the secretory pathway.
Functions: vesicle fusion; synaptic vesicle transport; synaptic vesicle exocytosis; Golgi apparatus
